Peptidoglycan recycling in Prochlorococcus marinus (strain NATL1A)

Class: Cell wall biogenesis

Member: Anhydro-N-acetylmuramic acid kinase, gene anmK (NATL1_01521), UniProt A2BZQ6, EC 2.7.1.170
  1,6-anhydro-N-acetyl-beta-muramate + ATP + H2O = N-acetyl-D-muramate 6-phosphate + ADP + H(+) [RHEA:24952]
  Function: Catalyzes the specific phosphorylation of 1,6-anhydro-N-acetylmuramic acid (anhMurNAc) with the simultaneous cleavage of the 1,6-anhydro ring, generating MurNAc-6-P. Is required for the utilization of anhMurNAc either imported from the medium or derived from its own cell wall murein, and thus plays a role in cell wall recycling.
  Evidence for the pathway: by sequence model
